Dcpp1 (MGI:MGI:105949)
GO-CAM causal activity model. Organism: Mus musculus.

Annotated activities:
- Dcpp1 has no recorded molecular function [GO_REF:0000015]
- Dcpp1 acts causally upstream of or within blastocyst development [PMID 16239302]
Other statements:
- Dcpp1 (located in extracellular region (part of oviduct)) [PMID 16239302]